Curated chemical-gene interactions, Comparative Toxicogenomics Database
Organism: Macaca fascicularis

Interactions in context:
- the compound binds to and results in increased activity of NR1H4 protein (PMID 22918042)

Compound: WAY-362450 (MeSH C540004)
